MNXR202046: [beta-tubulin]-L-lysine N-acetyltransferase

Reaction: acetyl-CoA (MNXM1104266) + L-lysyl-[beta-tubulin] (MNXM1563385) = N(6)-acetyl-L-lysyl-[beta-tubulin] (MNXM1563384) + CoA (MNXM727276)
Not balanced or not checked.
Compounds:
- acetyl-CoA (MNXM1104266; chebi:57288), C23H34N7O17P3S, charge -4, SMILES CC(=O)SCCNC(=O)CCNC(=O)[C@H](O)C(C)(C)COP(=O)([O-])OP(=O)([O-])OC[C@H]1O[C@@H](N2C=NC3=C2N=CN=C3N)[C@H](O)[C@@H]1OP(=O)([O-])[O-]
- L-lysyl-[beta-tubulin] (MNXM1563385; rheaG:18331)
- N(6)-acetyl-L-lysyl-[beta-tubulin] (MNXM1563384; rheaG:18330)
- CoA (MNXM727276; chebi:57287), C21H32N7O16P3S, charge -4, SMILES CC(C)(COP(=O)([O-])OP(=O)([O-])OC[C@H]1O[C@@H](N2C=NC3=C2N=CN=C3N)[C@H](O)[C@@H]1OP(=O)([O-])[O-])[C@@H](O)C(=O)NCCC(=O)NCCS
EC numbers: 2.3.1.309 ([beta-tubulin]-L-lysine N-acetyltransferase)

The same reaction in each source database:
- Rhea 74151: L-lysyl-[beta-tubulin] + acetyl-CoA = N(6)-acetyl-L-lysyl-[beta-tubulin] + CoA + H(+)
